ModE regulon
Yersinia pestis KIM, RegPrecise 3

Biological process: Molybdopterin biosynthesis; Molybdenum homeostasis
Effector: Molybdate
Regulator family: ModE
Regulator locus tag: y3040
Regulog: ModE - Enterobacteriales
Regulator type: Transcription factor
Regulation mode: repressor (activator)
Size: 6 genes in 3 operons
Method: comparative genomics reconstruction; positions are relative to the first gene's start codon

Regulated operons:
- moaA. Site: CGTTGTATATAATAATATATAGCG at -242 (score 6.5). Genes: moaA (y3023): Molybdenum cofactor biosynthesis protein MoaA.
- napF-napD. Site: CGTTATATATATTAAGTGATAACG at -282 (score 5.1). Genes: napF (y1442): ferredoxin-type protein, predicted role in electron transfer to periplasmic nitrate reductase (NapA); napD (y1443): NapD family protein.
- modA-modB-modC. Site: CGCTATATTCCTCCGTATATAACG at -35 (score 6). Genes: modA (y3037): Molybdenum ABC transporter, periplasmic molybdenum-binding protein ModA (TC 3.A.1.8.1); modB (y3036): Molybdenum transport system permease protein ModB (TC 3.A.1.8.1); modC (y3035): Molybdenum transport ATP-binding protein ModC (TC 3.A.1.8.1).
